Caption: The domain specific functions of carbonic anhydrase IX (CA IX) in pulmonary microvascular endothelial cell (PMVEC) integrity and repair. CA IX is critical to PMVEC repair, but the specific function of each CA IX domain is unknown. CA IX is composed of four domains known as the proteoglycan-like domain (PG), catalytic domain (CA), transmembrane domain (TM), and the intracellular domain (IC). The PG domain mediates intracellular pH homeostasis, cell migration, and network formation. The CA and IC domains promote the PI3k/Akt signaling pathway, but negatively regulate aerobic glycolysis. In addition, the IC domain inhibits network formation while supporting cell migration. Acidosis suppresses aerobic glycolysis and migration independent of intracellular pH homeostasis.
Paper: Carbonic anhydrase IX proteoglycan-like and intracellular domains mediate pulmonary microvascular endothelial cell repair and angiogenesis. Reece P. Stevens, et al. Am J Physiol Lung Cell Mol Physiol. 2022 Jul 1;323(1):L48-L57. PMC9255709, F7
Pathway figure: Carbonic anhydrase IX proteoglycan-like and intracellular domains mediate pulmonary microvascular endothelial cell repair and angiogenesis
